UMP biosynthesis via de novo pathway in Streptococcus pneumoniae (strain ATCC BAA-255 / R6)

Class: Pyrimidine metabolism

Member: Probable dihydroorotate dehydrogenase A (fumarate), gene pyrDA (spr0672), UniProt Q8DQG9, EC 1.3.98.1
  (S)-dihydroorotate + fumarate = orotate + succinate [RHEA:30059]
  Cofactors: FMN
  Location: Cytoplasm

Sub-pathway: (S)-dihydroorotate from bicarbonate
Step 1 of 3: Carbamoyl phosphate synthase small chain, gene carA (spr1154), UniProt P63734, EC 6.3.5.5
  hydrogencarbonate + L-glutamine + 2 ATP + H2O = carbamoyl phosphate + L-glutamate + 2 ADP + phosphate + 2 H(+) [RHEA:18633]
  L-glutamine + H2O = L-glutamate + NH4(+) [RHEA:15889]
  Evidence for the pathway: by sequence model
Step 1 of 3: Carbamoyl phosphate synthase large chain, gene carB (spr1153), UniProt Q8CWR0, EC 6.3.4.16, 6.3.5.5
  hydrogencarbonate + L-glutamine + 2 ATP + H2O = carbamoyl phosphate + L-glutamate + 2 ADP + phosphate + 2 H(+) [RHEA:18633]
  hydrogencarbonate + NH4(+) + 2 ATP = carbamoyl phosphate + 2 ADP + phosphate + 2 H(+) [RHEA:18029]
  Cofactors: Mg(2+), Mn(2+)
  Function: Large subunit of the glutamine-dependent carbamoyl phosphate synthetase (CPSase). CPSase catalyzes the formation of carbamoyl phosphate from the ammonia moiety of glutamine, carbonate, and phosphate donated by ATP, constituting the first step of 2 biosynthetic pathways, one leading to arginine and/or urea and the other to pyrimidine nucleotides. The large subunit (synthetase) binds the substrates ammonia (free or transferred from glutamine from the small subunit), hydrogencarbonate and ATP and carries out an ATP-coupled ligase reaction, activating hydrogencarbonate by forming carboxy phosphate which reacts with ammonia to form carbamoyl phosphate.
  Evidence for the pathway: by sequence model
Step 2 of 3: Aspartate carbamoyltransferase catalytic subunit, gene pyrB (spr1155), UniProt Q8DPH9, EC 2.1.3.2
  carbamoyl phosphate + L-aspartate = N-carbamoyl-L-aspartate + phosphate + H(+) [RHEA:20013]
  Evidence for the pathway: by sequence model
Step 3 of 3: Dihydroorotase, gene pyrC (spr1053), UniProt Q8DPQ5, EC 3.5.2.3
  (S)-dihydroorotate + H2O = N-carbamoyl-L-aspartate + H(+) [RHEA:24296]
  Cofactors: Zn(2+)
  Evidence for the pathway: by sequence model

Sub-pathway: orotate from (S)-dihydroorotate (NAD(+) route)
Step 1 of 1: Dihydroorotate dehydrogenase B (NAD(+)), catalytic subunit, gene pyrDB (spr0866), UniProt Q8DQ37, EC 1.3.1.14
  (S)-dihydroorotate + NAD(+) = orotate + NADH + H(+) [RHEA:13513]
  Cofactors: FMN
  Location: Cytoplasm
Step 1 of 1: Dihydroorotate dehydrogenase B (NAD(+)), electron transfer subunit, gene pyrK (spr0865), UniProt Q8DQ38
  Cofactors: [2Fe-2S] cluster, FAD
  Function: Responsible for channeling the electrons from the oxidation of dihydroorotate from the FMN redox center in the PyrD type B subunit to the ultimate electron acceptor NAD(+).
  Evidence for the pathway: by sequence model

Sub-pathway: UMP from orotate
Step 1 of 2: Orotate phosphoribosyltransferase, gene pyrE (spr0614), UniProt Q8DQL5, EC 2.4.2.10
  orotidine 5'-phosphate + diphosphate = orotate + 5-phospho-alpha-D-ribose 1-diphosphate [RHEA:10380]
  Cofactors: Mg(2+)
  Function: Catalyzes the transfer of a ribosyl phosphate group from 5-phosphoribose 1-diphosphate to orotate, leading to the formation of orotidine monophosphate (OMP).
  Evidence for the pathway: by sequence model
Step 2 of 2: Orotidine 5'-phosphate decarboxylase, gene pyrF (spr0613), UniProt Q8DQL6, EC 4.1.1.23
  orotidine 5'-phosphate + H(+) = UMP + CO2 [RHEA:11596]
  Function: Catalyzes the decarboxylation of orotidine 5'-monophosphate (OMP) to uridine 5'-monophosphate (UMP).
  Evidence for the pathway: by sequence model
